# voltage-dependent anion channel protein 3
KEGG ortholog K15041
Symbol: VDAC3

[Pathways]
Calcium signaling pathway (map04020)
cGMP-PKG signaling pathway (map04022)
Ferroptosis (map04216)
Necroptosis (map04217)
Cellular senescence (map04218)
Neutrophil extracellular trap formation (map04613)
NOD-like receptor signaling pathway (map04621)
Cholesterol metabolism (map04979)
Alzheimer disease (map05010)
Parkinson disease (map05012)
Huntington disease (map05016)
Spinocerebellar ataxia (map05017)
Prion disease (map05020)
Pathways of neurodegeneration - multiple diseases (map05022)
Hepatitis B (map05161)
Human T-cell leukemia virus 1 infection (map05166)
Viral carcinogenesis (map05203)
Chemical carcinogenesis - reactive oxygen species (map05208)
Diabetic cardiomyopathy (map05415)

[Functional classification]
KEGG Orthology (KO) > Brite Hierarchies > Protein families: genetic information processing > Mitochondrial biogenesis
KEGG Orthology (KO) > Brite Hierarchies > Protein families: signaling and cellular processes > Ion channels
Mitochondrial biogenesis > Mitochondrial protein import machinery > Outer membrane > Porin
Ion channels > Chloride channels > Maxi chloride channel (VDAC)

[Genes in model organisms]
Homo sapiens (human): VDAC3
Mus musculus (house mouse): Vdac3
Rattus norvegicus (rat): Vdac3
Danio rerio (zebrafish): zgc:56235, vdac3

[Cross-references]
GO: 0008308
TC: 1.B.8.1

[References]
Rahmani Z et al. Isolation of a novel human voltage-dependent anion channel gene. Eur J Hum Genet 6:337-40 (1998) PMID:9781040
